Reaction class: C1y-C1y:O1a+*-*+O2x:C1y+C8y-C1y+C8y; O1a-O2x:*-C1y:C8y-C8y
KEGG reaction class RC02041 (atom-type changes at the reaction centre, the different atoms and the matched atoms)

Substrate-product pairs
* Medicarpin / 7,2'-Dihydroxy-4'-methoxy-isoflavanol
* (4R)-4,2'-Dihydroxyisoflavan / Pterocarpan

Reactions
* 7,2'-Dihydroxy-4'-methoxy-isoflavanol <=> Medicarpin + H2O (R07738)
* (4R)-4,2'-Dihydroxyisoflavan <=> Pterocarpan + H2O (R12307)

Pathways
* Isoflavonoid biosynthesis (rn00943)
* Metabolic pathways (rn01100)
* Biosynthesis of secondary metabolites (rn01110)

Orthologs
* pterocarpan synthase [EC:4.2.1.139] (K25075)
